One subsystem of OptFlux repository model iRR1083, a genome-scale metabolic model of Salmonella enterica subsp. enterica serovar Typhimurium str. LT2: 76 reactions and 89 genes.

reaction | equation | compartment | EC | gene rule | PMID
ADP D glycero D manno heptose epimerase | ADP D glycero D manno heptose => ADP L glycero D manno heptose | cytosol | 5.1.3.20 | rfaD | -
D alanine D alanine ligase reversible | 2 D Alanine + ATP <=> ADP + D Alanyl D alanine + H + Phosphate | cytosol | 6.3.2.4 | ddlB or ddlA | -
UDP N acetylmuramoyl L alanyl D glutamyl meso 2 6 diaminopimeloyl D alanyl D alanine synthetase | D Alanyl D alanine + ATP + UDP N acetylmuramoyl L alanyl D gamma glutamyl meso 2 6 diaminopimelate => ADP + H + Phosphate + UDP N acetylmuramoyl L alanyl D glutamyl meso 2 6 diaminopimeloyl D alanyl D alanine | cytosol | 6.3.2.15 | murF | -
phospho N acetylmuramoyl pentapeptide transferase meso 2 6 diaminopimelate | Undecaprenyl phosphate + UDP N acetylmuramoyl L alanyl D glutamyl meso 2 6 diaminopimeloyl D alanyl D alanine => Undecaprenyl diphospho N acetylmuramoyl L alanyl D glutamyl meso 2 6 diaminopimeloyl D alanyl D alanine + UMP | cytosol | 2.7.8.13 | mraY | -
UDP N acetylglucosamine N acetylmuramyl pentapeptide pyrophosphoryl undecaprenol N acetylglucosamine transferase | UDP N acetyl D glucosamine + Undecaprenyl diphospho N acetylmuramoyl L alanyl D glutamyl meso 2 6 diaminopimeloyl D alanyl D alanine => H + Undecaprenyl diphospho N acetylmuramoyl N acetylglucosamine L alanyl D glutamyl meso 2 6 diaminopimeloyl D alanyl D alanine + UDP | cytosol | 2.4.1.227 | murG | -
Peptidoglycan subunit synthesis | Undecaprenyl diphospho N acetylmuramoyl N acetylglucosamine L alanyl D glutamyl meso 2 6 diaminopimeloyl D alanyl D alanine => H + peptidoglycan subunit of Salmonella + Undecaprenyl diphosphate | cytosol | - | - | -
undecaprenyl diphosphatase | H2O + Undecaprenyl diphosphate => H + Phosphate + Undecaprenyl phosphate | cytosol | 3.6.1.27 | bacA | -
UDP N acetylglucosamineundecaprenylphosphate N acetylglucosamine 1 phosphate transferase | UDP N acetyl D glucosamine + Undecaprenyl phosphate => UMP + Undecaprenyl diphospho N acetyl glucosamine | cytosol | - | rfe | -
UDP N acetyl D mannosaminuronic acid transferase | UDP N acetyl D mannosaminouronate + Undecaprenyl diphospho N acetyl glucosamine => H + UDP + Undecaprenyl diphospho N acetylglucosamine N acetylmannosaminuronate | cytosol | 2.4.1.180 | wecG | -
dTDP N 4 acetamido 4 6 dideoxy D galactose transferase | dTDP 4 acetamido 4 6 dideoxy D galactose + Undecaprenyl diphospho N acetylglucosamine N acetylmannosaminuronate => dTDP + H + Undecaprenyl diphospho N acetylglucosamine N acetylmannosaminuronate N acetamido 4 6 dideoxy D galactose | cytosol | 2.4.1.325 | STM3927 | -
ECA polymerization Ecoli | Undecaprenyl diphospho N acetylglucosamine N acetylmannosaminuronate N acetamido 4 6 dideoxy D galactose => Enterobacterial common antigen polysaccharide Ecoli + H + Undecaprenyl diphosphate | cytosol | - | - | -
undecaprenol phosphate galactosephosphotransferase | Undecaprenyl phosphate + UDPgalactose => Undecaprenyl diphosphate galactose + UMP | cytosol | - | rfbP | -
rhamnosyl transferase | dTDP 6 deoxy L mannose + Undecaprenyl diphosphate galactose => dTDP + H + Undecaprenyl diphosphate galactose rhamnose | cytosol | - | rfbN | -
mannosyl transferase | GDP D mannose + Undecaprenyl diphosphate galactose rhamnose => GDP + H + Undecaprenyl diphosphate galactose rhamnose mannose | cytosol | - | rfbU | -
Abequosyl transferase | CDP abequose + Undecaprenyl diphosphate galactose rhamnose mannose => CDP + H + Undecaprenyl diphosphate galactose rhamnose mannose abequose | cytosol | - | rfbV | -
O antigen Acetyl Transferase | Acetyl CoA + Undecaprenyl diphosphate galactose rhamnose mannose abequose => CoA + Undecaprenyl diphosphate galactose rhamnose mannose abequose acetyl | cytosol | - | oafA | -
Undecaprenyl phosphate 4 amino 4 deoxy L arabinose synthase | Undecaprenyl phosphate + UDP 4 amino 4 deoxy L arabinose => UDP + Undecaprenyl phosphate 4 amino 4 deoxy L arabinose | cytosol | - | pmrF | -
Lipopolysaccharide core biosynthesis for Salmonella typhimurium | 3 ADP L glycero D manno heptose + 2 ATP + KDO 2 lipid A + 0.04 Phosphatidylethanolamine S typhimurium + UDP N acetyl D glucosamine + Undecaprenyl phosphate 4 amino 4 deoxy L arabinose + 2 UDPglucose + 2 UDPgalactose => 0.04 1 2 diacylglycerol S typhimurium + 5 ADP + 9 H + lipopolysaccharide core in salmonella + Undecaprenyl phosphate + 5 UDP | cytosol | - | pqaB and yjdB and yhjW and rfaB and rfaC and rfaF and rfaG and rfaI and rfaJ and rfaK and rfaP and rfaY | -
L Ala DL Glu epimerase | ala L glu L <=> ala L glu D | cytosol | - | ycjG | -
CDP glucose pyrophosphorylase | CTP + D Glucose 1 phosphate + H => CDPglucose + Diphosphate | cytosol | 2.7.7.33 | rfbF | -
CDPglucose 4 6 hydro lyase | CDPglucose => CDP 4 dehydro 6 deoxy D glucose + H2O | cytosol | - | rfbG | -
CDP 4 dehydro 6 deoxyglucose reductase | CDP 4 dehydro 6 deoxy D glucose + H + Nicotinamide adenine dinucleotide reduced => CDP 4 dehydro 3 6 dideoxy D glucose + H2O + NAD+ | cytosol | - | rfbH and rfbI | -
CDP abequose synthase | CDP 4 dehydro 3 6 dideoxy D glucose + H + Nicotinamide adenine dinucleotide reduced => CDP abequose + NAD+ | cytosol | - | rfbJ | -
glucosamine 1 phosphate N acetyltransferase | Acetyl CoA + D Glucosamine 1 phosphate => N Acetyl D glucosamine 1 phosphate + CoA + H | cytosol | 2.3.1.157 | glmU | -
UDP N acetylglucosamine diphosphorylase | N Acetyl D glucosamine 1 phosphate + H + UTP => Diphosphate + UDP N acetyl D glucosamine | cytosol | 2.7.7.23 | glmU | -
UDP N acetylglucosamine 2 epimerase | UDP N acetyl D glucosamine <=> UDP N acetyl D mannosamine | cytosol | 5.1.3.14 | wecB | -
UDP N acetyl D mannosamine oxidoreductase | H2O + 2 NAD+ + UDP N acetyl D mannosamine => 3 H + 2 Nicotinamide adenine dinucleotide reduced + UDP N acetyl D mannosaminouronate | cytosol | 1.1.1.336 | wecC | -
UDP N acetylglucosamine acyltransferase | 3R 3 Hydroxytetradecanoyl acyl carrier protein + UDP N acetyl D glucosamine <=> acyl carrier protein + UDP 3 O 3 hydroxytetradecanoyl N acetylglucosamine | cytosol | 2.3.1.129 | lpxA | -
UDP 3 0 acyl N acetylglucosamine deacetylase | H2O + UDP 3 O 3 hydroxytetradecanoyl N acetylglucosamine => Acetate + UDP 3 O 3 hydroxytetradecanoyl D glucosamine | cytosol | 3.5.1.108 | lpxC | -
UDP 3 O 3 hydroxymyristoyl glucosamine acyltransferase | 3R 3 Hydroxytetradecanoyl acyl carrier protein + UDP 3 O 3 hydroxytetradecanoyl D glucosamine => acyl carrier protein + H + UDP 2 3 bis 3 hydroxytetradecanoyl glucosamine | cytosol | 2.3.1.191 | lpxD | -
Lipid A disaccaride synthase | 2 3 Bis 3 hydroxytetradecanoyl beta D glucosaminyl 1 phosphate + UDP 2 3 bis 3 hydroxytetradecanoyl glucosamine => H + Lipid A Disaccharide + UDP | cytosol | 2.4.1.182 | lpxB | -
Tetraacyldisaccharide 4 kinase | ATP + Lipid A Disaccharide => ADP + H + 2 3 Bis 3 hydroxytetradecanoyl D glucosaminyl 1 6 beta D 2 3 bis 3 hydroxytetradecanoyl beta D glucosaminyl 1 phosphate | cytosol | 2.7.1.130 | lpxK | -
3 deoxy D manno octulosonic acid transferase | CMP 3 deoxy D manno octulosonate + 2 3 Bis 3 hydroxytetradecanoyl D glucosaminyl 1 6 beta D 2 3 bis 3 hydroxytetradecanoyl beta D glucosaminyl 1 phosphate => CMP + H + KDO lipid IV A | cytosol | 2.4.99.12 | kdtA | -
3 deoxy D manno octulosonic acid transferase | CMP 3 deoxy D manno octulosonate + KDO lipid IV A => CMP + H + KDO 2 lipid IV A | cytosol | 2.4.99.13 | kdtA | -
Endotoxin Synthesis lauroyl transferase | Dodecanoyl ACP n C120ACP + KDO 2 lipid IV A => acyl carrier protein + KDO 2 lipid IV A with laurate | cytosol | 2.3.1.241 | htrB | -
Endotoxin Synthesis myristoyl transferase | KDO 2 lipid IV A with laurate + Myristoyl ACP n C140ACP => acyl carrier protein + KDO 2 lipid A | cytosol | 2.3.1.243 | msbB | -
UDP sugar hydrolase | H2O + UDP 2 3 bis 3 hydroxytetradecanoyl glucosamine => 2 H + 2 3 Bis 3 hydroxytetradecanoyl beta D glucosaminyl 1 phosphate + UMP | cytosol | 3.6.1.54 | lpxH | -
UDP N acetylglucosamine 1 carboxyvinyltransferase | Phosphoenolpyruvate + UDP N acetyl D glucosamine => Phosphate + UDP N acetyl 3 O 1 carboxyvinyl D glucosamine | cytosol | 2.5.1.7 | murA | -
UDP N acetylenolpyruvoylglucosamine reductase | H + Nicotinamide adenine dinucleotide phosphate reduced + UDP N acetyl 3 O 1 carboxyvinyl D glucosamine => NADP+ + UDP N acetylmuramate | cytosol | 1.1.1.158 | murB | -
UDP N acetylmuramoyl L alanine synthetase | L Alanine + ATP + UDP N acetylmuramate => ADP + H + Phosphate + UDP N acetylmuramoyl L alanine | cytosol | 6.3.2.8 | murC | -
UDP N acetylmuramoyl L alanyl D glutamate synthetase | ATP + D Glutamate + UDP N acetylmuramoyl L alanine => ADP + H + Phosphate + UDP N acetylmuramoyl L alanyl D glutamate | cytosol | 6.3.2.9 | murD | -
UDP N acetylmuramoyl L alanyl D glutamyl meso 2 6 diaminopimelate synthetase | meso 2 6 Diaminoheptanedioate + ATP + UDP N acetylmuramoyl L alanyl D glutamate => ADP + H + Phosphate + UDP N acetylmuramoyl L alanyl D gamma glutamyl meso 2 6 diaminopimelate | cytosol | 6.3.2.13 | murE | -
glucose 1 phosphate thymidylyltransferase | dTTP + D Glucose 1 phosphate + H => dTDPglucose + Diphosphate | cytosol | 2.7.7.24 | rffH or rfbA | -
dTDPglucose 4 6 dehydratase | dTDPglucose => dTDP 4 dehydro 6 deoxy D glucose + H2O | cytosol | 4.2.1.46 | rffG or rfbB | -
dTDP 4 amino 4 6 dideoxy D glucose transaminase | dTDP 4 dehydro 6 deoxy D glucose + L Glutamate => 2 Oxoglutarate + dTDP 4 amino 4 6 dideoxy D glucose | cytosol | 2.6.1.33 | wecE | -
dTDP 4 amino 4 6 dideoxy D glucose acetyltransferase | Acetyl CoA + dTDP 4 amino 4 6 dideoxy D glucose => CoA + dTDP 4 acetamido 4 6 dideoxy D galactose + H | cytosol | 2.3.1.210 | wecD | -
dTDP 4 dehydrorhamnose 3 5 epimerase | dTDP 4 dehydro 6 deoxy D glucose => dTDP 4 dehydro 6 deoxy L mannose | cytosol | 5.1.3.13 | rfbC | -
dTDP 4 dehydrorhamnose reductase | dTDP 6 deoxy L mannose + NADP+ <=> dTDP 4 dehydro 6 deoxy L mannose + H + Nicotinamide adenine dinucleotide phosphate reduced | cytosol | 1.1.1.133 | rfbD | -
UTP glucose 1 phosphate uridylyltransferase irreversible | D Glucose 1 phosphate + H + UTP => Diphosphate + UDPglucose | cytosol | 2.7.7.9 | galF and galU | -
Cellulose synthase | UDPglucose => Cellulose + H + UDP | cytosol | 2.4.1.12 | yhjL and yhjN and yhjO | -
UDPglucose 6 dehydrogenase | H2O + 2 NAD+ + UDPglucose => 3 H + 2 Nicotinamide adenine dinucleotide reduced + UDP D glucuronate | cytosol | 1.1.1.22 | udg | -
UDP glucuronic acid decarboxylase | NAD+ + UDP D glucuronate => CO2 + Nicotinamide adenine dinucleotide reduced + UDP 4 keto pyranose | cytosol | - | yfbG | -
UDP 4 keto pyranose transaminase | L Glutamate + UDP 4 keto pyranose => 2 Oxoglutarate + UDP 4 amino 4 deoxy L arabinose | cytosol | - | yfbE | -
GDP 4 dehydro 6 deoxy D mannose epimerase | GDP 4 dehydro 6 deoxy D mannose => GDP 4 oxo L fucose | cytosol | - | wcaG | -
GDPmannose 4 6 dehydratase | GDP D mannose => GDP 4 dehydro 6 deoxy D mannose + H2O | cytosol | 4.2.1.47 | gmd | -
GDP mannose mannosyl hydrolase | GDP D mannose + H2O => GDP + H + D Mannose | cytosol | - | wcaH | -
glutamine fructose 6 phosphate transaminase | D Fructose 6 phosphate + L Glutamine => D Glucosamine 6 phosphate + L Glutamate | cytosol | 2.6.1.16 | glmS | -
phosphoglucosamine mutase | D Glucosamine 1 phosphate <=> D Glucosamine 6 phosphate | cytosol | 5.4.2.10 | mrsA | -
glutamate racemase | D Glutamate <=> L Glutamate | cytosol | 5.1.1.3 | murI | -
GDP 4 oxo L fucose reductase | GDP 4 oxo L fucose + H + Nicotinamide adenine dinucleotide phosphate reduced => GDP L fucose + NADP+ | cytosol | 1.1.1.271 | wcaG | -
Glycerophosphodiester phosphodiesterase Glycerophosphoethanolamine | sn Glycero 3 phosphoethanolamine + H2O => Ethanolamine + sn Glycerol 3 phosphate + H | cytosol | 3.1.4.46 | glpQ or ugpQ | -
ethanolamine ammonia lyase | Ethanolamine => Acetaldehyde + Ammonium | cytosol | 4.3.1.7 | eutC and eutB | -
Glycerophosphodiester phosphodiesterase Glycerophosphoserine | Glycerophosphoserine + H2O => sn Glycerol 3 phosphate + H + L Serine | cytosol | 3.1.4.46 | ugpQ or glpQ | -
Glycerophosphodiester phosphodiesterase Glycerophosphoglycerol | Glycerophosphoglycerol + H2O => Glycerol + sn Glycerol 3 phosphate + H | cytosol | 3.1.4.46 | ugpQ or glpQ | -
2 dehydro 3 deoxy phosphooctonate aldolase | D Arabinose 5 phosphate + H2O + Phosphoenolpyruvate => 3 Deoxy D manno octulosonate 8 phosphate + Phosphate | cytosol | 4.1.2.16 | kdsA | -
3 deoxy manno octulosonate 8 phosphatase | H2O + 3 Deoxy D manno octulosonate 8 phosphate => 3 Deoxy D manno 2 octulosonate + Phosphate | cytosol | 3.1.3.45 | yrbI | -
3 deoxy manno octulosonate cytidylyltransferase | CTP + 3 Deoxy D manno 2 octulosonate => CMP 3 deoxy D manno octulosonate + Diphosphate | cytosol | 2.7.7.38 | kdsB | -
mannose 1 phosphate guanylyltransferase GDP | GDP + H + D Mannose 1 phosphate => GDP D mannose + Phosphate | cytosol | 2.7.7.22 | rfbM or manC | -
Murein peptide amidase A | L Ala D Glu diaminopimelate + H2O => meso 2 6 Diaminoheptanedioate + ala L glu D | cytosol | - | ycjI | -
O antigen synthesis | 30 Undecaprenyl diphosphate galactose rhamnose mannose abequose acetyl [extra_organism] => 29 Undecaprenyl diphosphate [cytosol] + 29 H [extra_organism] + o antigen Salmonella typhimurium [extra_organism] | several | - | rfc | -
LPS O antigen Attachment O5 | lipopolysaccharide core in salmonella [extra_organism] + o antigen Salmonella typhimurium [extra_organism] => Undecaprenyl diphosphate [cytosol] + H [extra_organism] + Lipopolysaccharide O5 Salmonella [extra_organism] | several | - | rfaL | -
sedoheptulose 7 phosphate isomerase | Sedoheptulose 7 phosphate <=> D Glycero D manno heptose 7 phosphate | cytosol | 5.3.1.28 | ghmA | -
D glycero D manno heptose 7 phosphate kinase | ATP + D Glycero D manno heptose 7 phosphate => ADP + D Glycero D manno heptose 1 7 bisphosphate + H | cytosol | - | rfaE | -
D glycero D manno heptose 1 7 bisphosphate phosphatase | D Glycero D manno heptose 1 7 bisphosphate + H2O => D Glycero D manno heptose 1 phosphate + Phosphate | cytosol | - | yaeD | -
D glycero D manno hepose 1 phosphate adenyltransferase | ATP + D Glycero D manno heptose 1 phosphate + H => ADP D glycero D manno heptose + Diphosphate | cytosol | 2.7.7.70 | rfaE | -
UDPgalactopyranose mutase | UDPgalactose => UDP D galacto 1 4 furanose | cytosol | 5.4.99.9 | STM0719 | -

Genes: STM3927, rfe, wecG, rfaD, ddlB, ddlA, ycjG, rfbJ, rfbH, rfbI, rfbG, rfbF, yhjL, yhjN, yhjO, kdsB, htrB, msbB, eutC, eutB, glmU, rffH, rfbA, galF, galU, wcaG, gmd, wcaH, glmS, murI, rfaE, yaeD, glpQ, ugpQ, yrbI, kdsA, lpxB, rfaL, pqaB, yjdB, yhjW, rfaB, rfaC, rfaF, rfaG, rfaI, rfaJ, rfaK, rfaP, rfaY, rfbM, manC, kdtA, ycjI, oafA, rfc, mraY, mrsA, ghmA, wecD, wecE, rfbC, rfbD, rffG, rfbB, lpxK, lpxD, murE, wecC, wecB, lpxA, murA, murG, murD, murC, murB, rfbV, bacA, rfbP, rfbU, rfbN, pmrF, STM0719, udg, yfbE, yfbG, murF, lpxC, lpxH

Subsystem: Cell Envelope Biosynthesis